Published model mus_musculus: C5-Branched dibasic acid metabolism
Organism: an organism that the file does not name
2 reactions.
The model file names no subsystems; reactions are grouped by the subsystem or pathway that their identifiers have in BiGG, VMH, KEGG or MetaCyc, so a group may be only a fragment of its pathway.

1. Itaconate:CoA ligase (ADP-forming)
   ATP_mt + CoA_mt + Itaconate_mt <-> ADP_mt + Orthophosphate_mt + Itaconyl-CoA_mt  (mitochondria)

2. Itaconate:CoA ligase (ADP-forming)
   ATP + Itaconate <-> ADP + Itaconyl-CoA  (cytosol)